Gamma-secretase complex, APH1B-PSEN2 variant
Organism: Homo sapiens
Complex Portal accession: CPX-4232
Assembly: Heterotetramer

Integral membrane aspartyl protease which performs the intramembrane cleavage of integral membrane proteins such as Notch receptors, clearing the anchors of type-I membrane proteins left in the membrane after shedding of their ectodomain. Cleaves proteins consisting of a single hydrophobic transmembrane helix and with a remaining ectodomain of limited length. Responsible for generating the carboxyl terminus of the amyloid beta-protein (Abeta) from the amyloid protein precursor, APP (P05067).

Properties: Consists of a transmembrane horseshoe-shaped structure with PSEN1 and APH1B located at the centre. The heavily glycosylated ectodomain of NCSTN constitutes the bulk of the extracellular region of the complex. This directly interacts with two ends of the horseshoe and is thought to play a role in substrate recognition. APH1B has been proposed to play a scaffolding role. PSENEN is essential for proteolytic activity of the mature complex, and facilitates auto-proteolysis of PSEN2 in a long cytosolic loop between its sixth and seventh transmembrane helix. Four variants of this complex exist, with the APH1A-PSEN1 variant (CPX-2176) being the most abundant. There is some evidence for substrate specificity between the variants.

Gene Ontology: Golgi membrane (GO:0000139); plasma membrane (GO:0005886); endoplasmic reticulum membrane (GO:0005789); aspartic endopeptidase activity, intramembrane cleaving (GO:0042500); membrane protein intracellular domain proteolysis (GO:0031293); amyloid precursor protein catabolic process (GO:0042987); Notch receptor processing (GO:0007220); gamma-secretase complex (GO:0070765)

Components:
PSEN2 processed chain (Presenilin-2, UniProt P49810-PRO_0000025603), 1 copy
PSEN2 processed chain (Presenilin-2, UniProt P49810-PRO_0000025604), 1 copy
APH1B (Gamma-secretase subunit APH-1B, UniProt Q8WW43), 1 copy
NCSTN (Nicastrin, UniProt Q92542), 1 copy
PSENEN (Gamma-secretase subunit PEN-2, UniProt Q9NZ42), 1 copy

Disease: Early-onset autosomal dominant Alzheimer disease [MONDO:0015140]: Mutations in PSEN1 have established a role for this complex in a familial early-onset form of Alzheimer disease.
EC: 3.4.23
Evidence: biological system reconstruction evidence based on paralogy evidence used in manual assertion (ECO:0005546)
References: PMID 26280335, PMID 15274632, PMID 10206645